Curated chemical-gene interactions, Comparative Toxicogenomics Database
Organism: Homo sapiens

The compound results in increased expression of mRNA:
- APOE, CREB1, CYP46A1, NR1H3 (PMID 31981724)
- TAS1R1, TAS1R3 (PMID 25990784)

The compound results in increased expression of protein:
- APOE, CYP46A1 (PMID 31981724)

Interactions in context:
- 6-methyl-2-(phenylethynyl)pyridine inhibits the reaction [the compound results in increased expression of APOE mRNA] (PMID 31981724)
- 6-methyl-2-(phenylethynyl)pyridine inhibits the reaction [the compound results in increased expression of CREB1 mRNA] (PMID 31981724)
- Dizocilpine Maleate inhibits the reaction [the compound results in increased expression of CREB1 mRNA] (PMID 31981724)
- [EPO protein co-treated with the compound] affects the expression of CSF2RB mRNA (PMID 30837834)
- 6-methyl-2-(phenylethynyl)pyridine inhibits the reaction [the compound results in increased expression of CYP46A1 mRNA] (PMID 31981724)
- Dizocilpine Maleate inhibits the reaction [the compound results in increased expression of CYP46A1 mRNA] (PMID 31981724)
- Dizocilpine Maleate inhibits the reaction [the compound results in increased expression of CYP46A1 protein] (PMID 31981724)
- [EPO protein co-treated with the compound] results in increased expression of EPO protein (PMID 30837834)
- [EPO protein co-treated with the compound] results in increased expression of EPOR mRNA (PMID 30837834)
- [EPO protein co-treated with the compound] results in increased expression of EPOR protein (PMID 30837834)
- EPO protein inhibits the reaction [the compound results in increased expression of EPO mRNA] (PMID 30837834, 30837834)
- 6-methyl-2-(phenylethynyl)pyridine inhibits the reaction [the compound results in increased expression of NR1H3 mRNA] (PMID 31981724)

Effects on cell and tissue processes:
- EPO protein inhibits the reaction [the compound results in increased axonogenesis], in CA1 Region, Hippocampal, Astrocytes (PMID 30837834)
- EPO protein inhibits the reaction [the compound results in increased cell death], in CA1 Region, Hippocampal, Neurons (PMID 30837834)
- Dizocilpine Maleate inhibits the reaction [the compound results in decreased cholesterol homeostasis], in Neural Stem Cells, Cell Line, Tumor (PMID 31981724)
- Dizocilpine Maleate inhibits the reaction [[the compound results in decreased cholesterol homeostasis] which results in decreased abundance of Cholesterol], in Neural Stem Cells, Cell Line, Tumor (PMID 31981724)
- Dizocilpine Maleate inhibits the reaction [[the compound results in decreased cholesterol homeostasis] which results in increased abundance of 24-hydroxycholesterol], in Neural Stem Cells, Cell Line, Tumor (PMID 31981724)
- the compound results in decreased cholesterol homeostasis, in Neural Stem Cells, Cell Line, Tumor (PMID 31981724)
- [the compound results in decreased cholesterol homeostasis] which results in decreased abundance of Cholesterol, in Neural Stem Cells, Cell Line, Tumor (PMID 31981724)
- [the compound results in decreased cholesterol homeostasis] which results in increased abundance of 24-hydroxycholesterol, in Neural Stem Cells, Cell Line, Tumor (PMID 31981724)
- EPO protein inhibits the reaction [the compound results in increased glial cell activation], in CA1 Region, Hippocampal, Astrocytes (PMID 30837834)

Compound: Sodium Glutamate (MeSH D012970)
